demeton-S-methyl
Homo sapiens, Comparative Toxicogenomics Database, MeSH C030064

Demeton-S-methyl results in decreased activity of protein:
- ACHE (PMID 16766477)
- BCHE (PMID 21238577)
